A compound

[Properties]
  Formula: C6H7O6R

The compound described above: 4-Deoxy-alpha-L-erythro-hex-4-enopyranuronoside
KEGG compound C04662

[Cross-references]
  PubChem: 7246
  ChEBI: 1822
